Text mining of the figure suggests these Homo sapiens genes: IL6, TLR4, IFNR, MAL, SOCS1, SOCS3, TLE3, TRIM8, TRAF6, STAT1, STAT3, TRIM5, SAMHD1, OAS1, IRF3, OAS2, MTOR

Caption: Scheme depicting the interactive roles of interferon, Trim, and Socs molecules regulating the innate response in SjS-susceptible C57BL/6.NOD-Aec1Aec2 mice. (A) The IFN-signature observed during the early pre-clinical phase of SjS in the exocrine glands of C57BL/6.NOD-Aec1Aec2 mice strongly suggests an autonomous cell response against a virus. Multiple IFN-responsive genes known to interfere or regulated viral replication at each step are up-regulated (shown in red). Whether this viral infection is capable of circumventing the innate response remains a viable question, as many viruses are able to regulate the innate response to their advantage, including interactions with Socs1 and Socs3. (B) A slowly progressing chronic infection would lead to autonomous cell responses by both membrane-associated and cytoplasmic pattern-recognition receptors (PRRs), in this case, TLR3, TLR4, and MDA-5, each initiating cellular responses via the TRIF signal transduction pathway. At the same time, signal transductions following activation of the Ifnα/β receptor involves the Jak/Tyk-Stat1/Stat2 pathway. Irf9 acts as a transcription factor that is involved in the activation of Trim molecules, many of which are E3-like ubiquitinating molecules known to interact at multiple points of viral infections, thus functioning as anti-microbial factors. Two major regulators of the INFαβ signaling pathway and the IFN-signature are Socs1, molecules that interfere with the activation loop of Jak kinase, and Trim8 that thereby preventing phosphorylation of Stat molecules. Trim8 functions as an inhibitor of Socs1, promoting continuation of IFN-signaling. Similarly, Trim21 stabilizes the function of Irf3 through blocking its interaction with Pin1, thereby promoting IFN-signaling. Genes encoding molecules that function to inhibit the innate response (Socs1, Trim27, Trim30, and Trim40) are shown to be down-regulated (green), while genes encoding factors that function to generally activate innate responses are shown to be up-regulated (red). Failure to either eliminate the etiological agent or overcome its ability to regulate the host’s innate response, most likely establishes the environment for activation of the adaptive response associated with overt clinical disease. This scheme is consistent with the strong IFN-signature observed in SjS and other rheumatic diseases, such as SLE.
Paper: The Interferon-Signature of Sjögren’s Syndrome: How Unique Biomarkers Can Identify Underlying Inflammatory and Immunopathological Mechanisms of Specific Diseases. Cuong Quoc Nguyen, et al. Front Immunol. 2013;4:142. PMC3701867, Figure 1
Pathway figure: Scheme depicting the interactive roles of interferon, Trim, and Socs molecules regulating the innate response in SjS-susceptible C57BL/6.NOD-Aec1Aec2 mice
